valproylcarnitine
Sus scrofa, Comparative Toxicogenomics Database, MeSH C044923

Valproylcarnitine results in decreased activity of protein:
- SLC22A5 (PMID 16826461)
